Mycoplasma genitalium G37: enzymatic reactions outside pathways, EC 2.7

Source: MgenCyc

Reactions:
- ATP [c] + choline [c] => ADP [c] + hydrogen ion [c] + phosphoryl-choline [c] (EC 2.7.1.32; CholK)
   enzyme: choline kinase, encoded by choline/ethanolamine kinase, putative (MG_356); located in c
- ATP [c] + deoxyadenosine [c] => ADP [c] + dAMP [c] + hydrogen ion [c] (EC 2.7.1.145; Dak1)
   enzyme: deoxyadenylate kinase (dA:ATP), encoded by adenylate kinase (MG_171); located in c
- ATP [c] + deoxyguanosine [c] => ADP [c] + dGMP [c] + hydrogen ion [c] (EC 2.7.1.145; Dgk1)
   enzyme: deoxyguanylate kinase (dG:ATP), encoded by guanylate kinase (MG_107); located in c
- dAMP [c] + dATP [c] => dAp-dAp [c] + diphosphate [c] (EC 2.7.7.7; DNAPolymerization_dATP)
   enzyme: DNA polymerization (dATP), encoded by DNA polymerase III, alpha subunit, Gram-positive type (MG_031) + DNA polymerase III, alpha subunit (MG_261); located in c
- dCMP [c] + dCTP [c] => dCp-dCp [c] + diphosphate [c] (EC 2.7.7.7; DNAPolymerization_dCTP)
   enzyme: DNA polymerization (dCTP), encoded by DNA polymerase III, alpha subunit, Gram-positive type (MG_031) + DNA polymerase III, alpha subunit (MG_261); located in c
- dGMP [c] + dGTP [c] => dGp-dGp [c] + diphosphate [c] (EC 2.7.7.7; DNAPolymerization_dGTP)
   enzyme: DNA polymerization (dGTP), encoded by DNA polymerase III, alpha subunit, Gram-positive type (MG_031) + DNA polymerase III, alpha subunit (MG_261); located in c
- dTMP [c] + dTTP [c] => dTp-dTp [c] + diphosphate [c] (EC 2.7.7.7; DNAPolymerization_dTTP)
   enzyme: DNA polymerization (dTTP), encoded by DNA polymerase III, alpha subunit, Gram-positive type (MG_031) + DNA polymerase III, alpha subunit (MG_261); located in c
- dAMP [c] + dATP [c] => dAp-dAp [c] + diphosphate [c] (EC 2.7.7.7; DNA_polymerization_dATP_repair)
   enzyme: DNA polymerization (dATP), encoded by DNA polymerase III, beta subunit (MG_001); located in c
- dCMP [c] + dCTP [c] => dCp-dCp [c] + diphosphate [c] (EC 2.7.7.7; DNA_polymerization_dCTP_repair)
   enzyme: DNA polymerization (dACP), encoded by DNA polymerase III, beta subunit (MG_001); located in c
- dGMP [c] + dGTP [c] => dGp-dGp [c] + diphosphate [c] (EC 2.7.7.7; DNA_polymerization_dGTP_repair)
   enzyme: DNA polymerization (dGTP), encoded by DNA polymerase III, beta subunit (MG_001); located in c
- dTMP [c] + dTTP [c] => dTp-dTp [c] + diphosphate [c] (EC 2.7.7.7; DNA_polymerization_dTTP_repair)
   enzyme: DNA polymerization (dGTP), encoded by DNA polymerase III, beta subunit (MG_001); located in c
- ATP [c] + hydrogen ion [c] + lipoate [c] => lipoyl-AMP [c] + diphosphate [c] (EC 2.7.7.63; LplA)
   enzyme: ATP:lipoate adenylyltransferase, encoded by lipoyltransferase/lipoate-protein ligase, putative (MG_270); located in c
- ATP [c] + L-Threonine [c] => ADP [c] + hydrogen ion [c] + phosphothreonine [c] (EC 2.7.11.1; MG_070_MONOMER_MODIFICATION_001)
   enzyme: protein threonine phosphorylation, encoded by serine/threonine protein kinase, putative (MG_109); located in m
- ATP [c] + L-Threonine [c] => ADP [c] + hydrogen ion [c] + phosphothreonine [c] (EC 2.7.11.1; MG_070_MONOMER_MODIFICATION_002)
   enzyme: protein threonine phosphorylation, encoded by serine/threonine protein kinase, putative (MG_109); located in m
- ATP [c] + L-Serine [c] => ADP [c] + hydrogen ion [c] + phosphoserine [c] (EC 2.7.11.1; MG_070_MONOMER_MODIFICATION_003)
   enzyme: protein serine phosphorylation, encoded by serine/threonine protein kinase, putative (MG_109); located in m
- ATP [c] + L-Threonine [c] => ADP [c] + hydrogen ion [c] + phosphothreonine [c] (EC 2.7.11.1; MG_070_MONOMER_MODIFICATION_004)
   enzyme: protein threonine phosphorylation, encoded by serine/threonine protein kinase, putative (MG_109); located in m
- ATP [c] + L-Serine [c] => ADP [c] + hydrogen ion [c] + phosphoserine [c] (EC 2.7.11.1; MG_070_MONOMER_MODIFICATION_005)
   enzyme: protein serine phosphorylation, encoded by serine/threonine protein kinase, putative (MG_109); located in m
- ATP [c] + L-Threonine [c] => ADP [c] + hydrogen ion [c] + phosphothreonine [c] (EC 2.7.11.1; MG_217_MONOMER_MODIFICATION_001)
   enzyme: protein threonine phosphorylation, encoded by serine/threonine protein kinase, putative (MG_109); located in m
- lipoyl-AMP [c] + L-Lysine [c] => AMP [c] + 2 hydrogen ion [c] + N(6)-(lipoyl)lysine [c] (EC 2.7.7.63; MG_272_MONOMER_MODIFICATION_001)
   enzyme: protein lysine lipoate ligation, encoded by lipoyltransferase/lipoate-protein ligase, putative (MG_270); located in c
- ATP [c] + L-Serine [c] => ADP [c] + hydrogen ion [c] + phosphoserine [c] (EC 2.7.11.1; MG_273_MONOMER_MODIFICATION_001)
   enzyme: protein serine phosphorylation, encoded by serine/threonine protein kinase, putative (MG_109); located in m
- ATP [c] + L-tyrosine [c] => ADP [c] + hydrogen ion [c] + Phosphotyrosine [c] (EC 2.7.10.2; MG_274_MONOMER_MODIFICATION_001)
   enzyme: protein tyrosine phosphorylation, encoded by serine/threonine protein kinase, putative (MG_109); located in m
- ATP [c] + L-tyrosine [c] => ADP [c] + hydrogen ion [c] + Phosphotyrosine [c] (EC 2.7.10.2; MG_282_MONOMER_MODIFICATION_001)
   enzyme: protein tyrosine phosphorylation, encoded by serine/threonine protein kinase, putative (MG_109); located in m
- ATP [c] + L-Serine [c] => ADP [c] + hydrogen ion [c] + phosphoserine [c] (EC 2.7.11.1; MG_305_MONOMER_MODIFICATION_001)
   enzyme: protein serine phosphorylation, encoded by serine/threonine protein kinase, putative (MG_109); located in m
- ATP [c] + L-tyrosine [c] => ADP [c] + hydrogen ion [c] + Phosphotyrosine [c] (EC 2.7.10.2; MG_305_MONOMER_MODIFICATION_002)
   enzyme: protein tyrosine phosphorylation, encoded by serine/threonine protein kinase, putative (MG_109); located in m
- ATP [c] + L-tyrosine [c] => ADP [c] + hydrogen ion [c] + Phosphotyrosine [c] (EC 2.7.10.2; MG_317_MONOMER_MODIFICATION_001)
   enzyme: protein tyrosine phosphorylation, encoded by serine/threonine protein kinase, putative (MG_109); located in m
- ATP [c] + L-Threonine [c] => ADP [c] + hydrogen ion [c] + phosphothreonine [c] (EC 2.7.11.1; MG_317_MONOMER_MODIFICATION_002)
   enzyme: protein threonine phosphorylation, encoded by serine/threonine protein kinase, putative (MG_109); located in m
- ATP [c] + L-Threonine [c] => ADP [c] + hydrogen ion [c] + phosphothreonine [c] (EC 2.7.11.1; MG_317_MONOMER_MODIFICATION_003)
   enzyme: protein threonine phosphorylation, encoded by serine/threonine protein kinase, putative (MG_109); located in m
- ATP [c] + L-Serine [c] => ADP [c] + hydrogen ion [c] + phosphoserine [c] (EC 2.7.11.1; MG_317_MONOMER_MODIFICATION_004)
   enzyme: protein serine phosphorylation, encoded by serine/threonine protein kinase, putative (MG_109); located in m
- ATP [c] + L-tyrosine [c] => ADP [c] + hydrogen ion [c] + Phosphotyrosine [c] (EC 2.7.10.2; MG_317_MONOMER_MODIFICATION_005)
   enzyme: protein tyrosine phosphorylation, encoded by serine/threonine protein kinase, putative (MG_109); located in m
- ATP [c] + L-tyrosine [c] => ADP [c] + hydrogen ion [c] + Phosphotyrosine [c] (EC 2.7.10.2; MG_328_MONOMER_MODIFICATION_001)
   enzyme: protein tyrosine phosphorylation, encoded by serine/threonine protein kinase, putative (MG_109); located in m
- ATP [c] + L-Serine [c] => ADP [c] + hydrogen ion [c] + phosphoserine [c] (EC 2.7.11.1; MG_342_MONOMER_MODIFICATION_001)
   enzyme: protein serine phosphorylation, encoded by serine/threonine protein kinase, putative (MG_109); located in m
- ATP [c] + L-Threonine [c] => ADP [c] + hydrogen ion [c] + phosphothreonine [c] (EC 2.7.11.1; MG_377_MONOMER_MODIFICATION_001)
   enzyme: protein threonine phosphorylation, encoded by serine/threonine protein kinase, putative (MG_109); located in m
- ATP [c] + L-Serine [c] => ADP [c] + hydrogen ion [c] + phosphoserine [c] (EC 2.7.11.1; MG_377_MONOMER_MODIFICATION_002)
   enzyme: protein serine phosphorylation, encoded by serine/threonine protein kinase, putative (MG_109); located in m
- ATP [c] + L-tyrosine [c] => ADP [c] + hydrogen ion [c] + Phosphotyrosine [c] (EC 2.7.10.2; MG_377_MONOMER_MODIFICATION_003)
   enzyme: protein tyrosine phosphorylation, encoded by serine/threonine protein kinase, putative (MG_109); located in m
- ATP [c] + L-Serine [c] => ADP [c] + hydrogen ion [c] + phosphoserine [c] (EC 2.7.11.1; MG_377_MONOMER_MODIFICATION_004)
   enzyme: protein serine phosphorylation, encoded by serine/threonine protein kinase, putative (MG_109); located in m
- ATP [c] + L-tyrosine [c] => ADP [c] + hydrogen ion [c] + Phosphotyrosine [c] (EC 2.7.10.2; MG_377_MONOMER_MODIFICATION_005)
   enzyme: protein tyrosine phosphorylation, encoded by serine/threonine protein kinase, putative (MG_109); located in m
- ATP [c] + L-Threonine [c] => ADP [c] + hydrogen ion [c] + phosphothreonine [c] (EC 2.7.11.1; MG_377_MONOMER_MODIFICATION_006)
   enzyme: protein threonine phosphorylation, encoded by serine/threonine protein kinase, putative (MG_109); located in m
- ATP [c] + L-Threonine [c] => ADP [c] + hydrogen ion [c] + phosphothreonine [c] (EC 2.7.11.1; MG_377_MONOMER_MODIFICATION_007)
   enzyme: protein threonine phosphorylation, encoded by serine/threonine protein kinase, putative (MG_109); located in m
- ATP [c] + L-Serine [c] => ADP [c] + hydrogen ion [c] + phosphoserine [c] (EC 2.7.11.1; MG_377_MONOMER_MODIFICATION_008)
   enzyme: protein serine phosphorylation, encoded by serine/threonine protein kinase, putative (MG_109); located in m
- ATP [c] + L-tyrosine [c] => ADP [c] + hydrogen ion [c] + Phosphotyrosine [c] (EC 2.7.10.2; MG_377_MONOMER_MODIFICATION_009)
   enzyme: protein tyrosine phosphorylation, encoded by serine/threonine protein kinase, putative (MG_109); located in m
- ATP [c] + L-tyrosine [c] => ADP [c] + hydrogen ion [c] + Phosphotyrosine [c] (EC 2.7.10.2; MG_377_MONOMER_MODIFICATION_010)
   enzyme: protein tyrosine phosphorylation, encoded by serine/threonine protein kinase, putative (MG_109); located in m
- ATP [c] + L-tyrosine [c] => ADP [c] + hydrogen ion [c] + Phosphotyrosine [c] (EC 2.7.10.2; MG_377_MONOMER_MODIFICATION_011)
   enzyme: protein tyrosine phosphorylation, encoded by serine/threonine protein kinase, putative (MG_109); located in m
- ATP [c] + L-Threonine [c] => ADP [c] + hydrogen ion [c] + phosphothreonine [c] (EC 2.7.11.1; MG_392_MONOMER_MODIFICATION_001)
   enzyme: protein threonine phosphorylation, encoded by serine/threonine protein kinase, putative (MG_109); located in m
- ATP [c] + L-Threonine [c] => ADP [c] + hydrogen ion [c] + phosphothreonine [c] (EC 2.7.11.1; MG_392_MONOMER_MODIFICATION_002)
   enzyme: protein threonine phosphorylation, encoded by serine/threonine protein kinase, putative (MG_109); located in m
- ATP [c] + L-tyrosine [c] => ADP [c] + hydrogen ion [c] + Phosphotyrosine [c] (EC 2.7.10.2; MG_401_MONOMER_MODIFICATION_001)
   enzyme: protein tyrosine phosphorylation, encoded by serine/threonine protein kinase, putative (MG_109); located in m
- ATP [c] + L-Serine [c] => ADP [c] + hydrogen ion [c] + phosphoserine [c] (EC 2.7.11.1; MG_401_MONOMER_MODIFICATION_002)
   enzyme: protein serine phosphorylation, encoded by serine/threonine protein kinase, putative (MG_109); located in m
- ATP [c] + L-Serine [c] => ADP [c] + hydrogen ion [c] + phosphoserine [c] (EC 2.7.11.1; MG_401_MONOMER_MODIFICATION_003)
   enzyme: protein serine phosphorylation, encoded by serine/threonine protein kinase, putative (MG_109); located in m
- ATP [c] + L-Threonine [c] => ADP [c] + hydrogen ion [c] + phosphothreonine [c] (EC 2.7.11.1; MG_401_MONOMER_MODIFICATION_004)
   enzyme: protein threonine phosphorylation, encoded by serine/threonine protein kinase, putative (MG_109); located in m
- ATP [c] + L-Threonine [c] => ADP [c] + hydrogen ion [c] + phosphothreonine [c] (EC 2.7.11.1; MG_401_MONOMER_MODIFICATION_005)
   enzyme: protein threonine phosphorylation, encoded by serine/threonine protein kinase, putative (MG_109); located in m
- ATP [c] + L-Threonine [c] => ADP [c] + hydrogen ion [c] + phosphothreonine [c] (EC 2.7.11.1; MG_401_MONOMER_MODIFICATION_006)
   enzyme: protein threonine phosphorylation, encoded by serine/threonine protein kinase, putative (MG_109); located in m
- ATP [c] + L-tyrosine [c] => ADP [c] + hydrogen ion [c] + Phosphotyrosine [c] (EC 2.7.10.2; MG_401_MONOMER_MODIFICATION_007)
   enzyme: protein tyrosine phosphorylation, encoded by serine/threonine protein kinase, putative (MG_109); located in m
- ATP [c] + L-Serine [c] => ADP [c] + hydrogen ion [c] + phosphoserine [c] (EC 2.7.11.1; MG_401_MONOMER_MODIFICATION_008)
   enzyme: protein serine phosphorylation, encoded by serine/threonine protein kinase, putative (MG_109); located in m
- ATP [c] + L-Serine [c] => ADP [c] + hydrogen ion [c] + phosphoserine [c] (EC 2.7.11.1; MG_401_MONOMER_MODIFICATION_009)
   enzyme: protein serine phosphorylation, encoded by serine/threonine protein kinase, putative (MG_109); located in m
- ATP [c] + L-Serine [c] => ADP [c] + hydrogen ion [c] + phosphoserine [c] (EC 2.7.11.1; MG_407_MONOMER_MODIFICATION_001)
   enzyme: protein serine phosphorylation, encoded by serine/threonine protein kinase, putative (MG_109); located in m
- ATP [c] + L-tyrosine [c] => ADP [c] + hydrogen ion [c] + Phosphotyrosine [c] (EC 2.7.10.2; MG_407_MONOMER_MODIFICATION_002)
   enzyme: protein tyrosine phosphorylation, encoded by serine/threonine protein kinase, putative (MG_109); located in m
- ATP [c] + L-tyrosine [c] => ADP [c] + hydrogen ion [c] + Phosphotyrosine [c] (EC 2.7.10.2; MG_407_MONOMER_MODIFICATION_003)
   enzyme: protein tyrosine phosphorylation, encoded by serine/threonine protein kinase, putative (MG_109); located in m
- ATP [c] + L-Threonine [c] => ADP [c] + hydrogen ion [c] + phosphothreonine [c] (EC 2.7.11.1; MG_427_MONOMER_MODIFICATION_001)
   enzyme: protein threonine phosphorylation, encoded by serine/threonine protein kinase, putative (MG_109); located in m
- ATP [c] + L-Serine [c] => ADP [c] + hydrogen ion [c] + phosphoserine [c] (EC 2.7.11.1; MG_427_MONOMER_MODIFICATION_002)
   enzyme: protein serine phosphorylation, encoded by serine/threonine protein kinase, putative (MG_109); located in m
- ATP [c] + L-tyrosine [c] => ADP [c] + hydrogen ion [c] + Phosphotyrosine [c] (EC 2.7.10.2; MG_438_MONOMER_MODIFICATION_001)
   enzyme: protein tyrosine phosphorylation, encoded by serine/threonine protein kinase, putative (MG_109); located in m
- ATP [c] + L-tyrosine [c] => ADP [c] + hydrogen ion [c] + Phosphotyrosine [c] (EC 2.7.10.2; MG_438_MONOMER_MODIFICATION_002)
   enzyme: protein tyrosine phosphorylation, encoded by serine/threonine protein kinase, putative (MG_109); located in m
- ATP [c] + L-Threonine [c] => ADP [c] + hydrogen ion [c] + phosphothreonine [c] (EC 2.7.11.1; MG_438_MONOMER_MODIFICATION_003)
   enzyme: protein threonine phosphorylation, encoded by serine/threonine protein kinase, putative (MG_109); located in m
- ATP [c] + L-Serine [c] => ADP [c] + hydrogen ion [c] + phosphoserine [c] (EC 2.7.11.1; MG_438_MONOMER_MODIFICATION_004)
   enzyme: protein serine phosphorylation, encoded by serine/threonine protein kinase, putative (MG_109); located in m
- ATP [c] + L-tyrosine [c] => ADP [c] + hydrogen ion [c] + Phosphotyrosine [c] (EC 2.7.10.2; MG_438_MONOMER_MODIFICATION_005)
   enzyme: protein tyrosine phosphorylation, encoded by serine/threonine protein kinase, putative (MG_109); located in m
- ATP [c] + L-Serine [c] => ADP [c] + hydrogen ion [c] + phosphoserine [c] (EC 2.7.11.1; MG_438_MONOMER_MODIFICATION_006)
   enzyme: protein serine phosphorylation, encoded by serine/threonine protein kinase, putative (MG_109); located in m
- ATP [c] + L-Threonine [c] => ADP [c] + hydrogen ion [c] + phosphothreonine [c] (EC 2.7.11.1; MG_438_MONOMER_MODIFICATION_007)
   enzyme: protein threonine phosphorylation, encoded by serine/threonine protein kinase, putative (MG_109); located in m
- ATP [c] + L-Threonine [c] => ADP [c] + hydrogen ion [c] + phosphothreonine [c] (EC 2.7.11.1; MG_438_MONOMER_MODIFICATION_008)
   enzyme: protein threonine phosphorylation, encoded by serine/threonine protein kinase, putative (MG_109); located in m
- ATP [c] + L-Threonine [c] => ADP [c] + hydrogen ion [c] + phosphothreonine [c] (EC 2.7.11.1; MG_438_MONOMER_MODIFICATION_009)
   enzyme: protein threonine phosphorylation, encoded by serine/threonine protein kinase, putative (MG_109); located in m
- ATP [c] + L-Threonine [c] => ADP [c] + hydrogen ion [c] + phosphothreonine [c] (EC 2.7.11.1; MG_451_MONOMER_MODIFICATION_001)
   enzyme: protein threonine phosphorylation, encoded by serine/threonine protein kinase, putative (MG_109); located in m
- ATP [c] + L-Serine [c] => ADP [c] + hydrogen ion [c] + phosphoserine [c] (EC 2.7.11.1; MG_451_MONOMER_MODIFICATION_002)
   enzyme: protein serine phosphorylation, encoded by serine/threonine protein kinase, putative (MG_109); located in m
- ATP [c] + L-Serine [c] => ADP [c] + hydrogen ion [c] + phosphoserine [c] (EC 2.7.11.1; MG_451_MONOMER_MODIFICATION_003)
   enzyme: protein serine phosphorylation, encoded by serine/threonine protein kinase, putative (MG_109); located in m
- ATP [c] + L-Serine [c] => ADP [c] + hydrogen ion [c] + phosphoserine [c] (EC 2.7.11.1; MG_460_MONOMER_MODIFICATION_001)
   enzyme: protein serine phosphorylation, encoded by serine/threonine protein kinase, putative (MG_109); located in m
- ATP [c] + L-Serine [c] => ADP [c] + hydrogen ion [c] + phosphoserine [c] (EC 2.7.11.1; MG_460_MONOMER_MODIFICATION_002)
   enzyme: protein serine phosphorylation, encoded by serine/threonine protein kinase, putative (MG_109); located in m
- ATP [c] + L-Threonine [c] => ADP [c] + hydrogen ion [c] + phosphothreonine [c] (EC 2.7.11.1; MG_460_MONOMER_MODIFICATION_003)
   enzyme: protein threonine phosphorylation, encoded by serine/threonine protein kinase, putative (MG_109); located in m
- ATP [c] + L-Serine [c] => ADP [c] + hydrogen ion [c] + phosphoserine [c] (EC 2.7.11.1; MG_491_MONOMER_MODIFICATION_001)
   enzyme: protein serine phosphorylation, encoded by serine/threonine protein kinase, putative (MG_109); located in m
- ATP [c] + GDP [c] => AMP [c] + hydrogen ion [c] + Guanosine 3',5'-bis(diphosphate) [c] (EC 2.7.6.5; RelA1)
   enzyme: GDP diphosphokinase, encoded by GTP diphosphokinase (MG_278); located in c
- ATP [c] + GTP [c] => AMP [c] + Guanosine 3'-diphosphate 5'-triphosphate [c] + hydrogen ion [c] (EC 2.7.6.5; RelA2)
   enzyme: GTP diphosphokinase, encoded by GTP diphosphokinase (MG_278); located in c
